Relations of Homo sapiens PECAM1 in Comparative Toxicogenomics Database, through Pathway Commons
Gene-to-gene relations here were derived automatically, often by joining two papers through a shared chemical. They need not mean that one gene acts on the other.

PECAM1 has its expression controlled by AGT; AHR [PMID 34974051]; HDAC2 [PMID 34974051]; HIF1A [PMID 31953908]; HNF4A [PMID 34974051]; S100B; SENP1 [PMID 31953908]; TNF.
PECAM1 has its state changed by AQP7 [PMID 11972053, 32406909]; AQP9 [PMID 11972053, 19341753, 32406909]; AS3MT [PMID 28537708, 32406909]; CTSL [PMID 23968587, 32406909]; GSTO1 [PMID 16930657, 32406909]; PNP [PMID 12928150, 19248796, 32406909]; SLCO1B1 [PMID 16479312, 32406909].
PECAM1 is affected by (+)-catechin [PMID 17103373]; 2,3,7,8-tetrachlorodibenzodioxine [PMID 36370075]; 3-isobutyl-1-methyl-7H-xanthine [PMID 16997883]; 8-Br-cAMP [PMID 16997883]; Arsenic [PMID 24675094, 25304211]; Arsenic Trioxide [PMID 15761015, 15894607, 30014256]; CGP 52608 [PMID 28238834]; Delta(9)-tetrahydrocannabinol [PMID 29307655]; Destruxin B [PMID 22465936]; Glucose [PMID 31655124]; Lasiocarpine [PMID 30465738]; N(alpha)-methyl-L-tryptophan [PMID 31054353]; Niacin [PMID 19159436]; Nicotinic acid [PMID 19159436]; Nonylphenol [PMID 34974051]; Resveratrol [PMID 19738051, 23557933]; Rosiglitazone [PMID 19955217]; S-(1,2-dichlorovinyl)-L-cysteine [PMID 35811015]; Vanadium [PMID 19000753]; Vitamin E [PMID 19244175]; acetylsalicylic acid [PMID 15381054, 15456535]; all-trans-retinoic acid [PMID 15894607, 24977338, 33167477]; amphotericin B [PMID 28534445]; andrographolide [PMID 28651835]; arsenite(3-) [PMID 32406909].
PECAM1 is affected by benzo[a]pyrene [PMID 27901495]; bisphenol A [PMID 25181051, 27271280, 30951980]; cadmium atom [PMID 24376830]; cobalt dichloride [PMID 19320972]; cordycepin [PMID 36731150]; curcumin [PMID 17960570, 29244817]; dexamethasone [PMID 16997883]; dioxygen [PMID 31953908]; doxorubicin [PMID 29803840]; emodin [PMID 23848338]; folic acid [PMID 21349824]; gefitinib [PMID 35317323]; isorhamnetin [PMID 22992727]; lipopolysaccharide [PMID 35811015]; methylselenol [PMID 19625696]; ochratoxin A [PMID 26314263]; ozone [PMID 35430440]; paracetamol [PMID 21420995]; picoxystrobin [PMID 33512557]; polyphenol [PMID 21682256]; progesterone [PMID 18070364]; quercetin [PMID 17103373]; sertraline [PMID 15932816]; silicon dioxide [PMID 29658397]; sodium arsenite [PMID 34032870].
PECAM1 is affected by thalidomide [PMID 18291259, 34520751]; thiram [PMID 25752435]; titanium dioxide [PMID 22352400, 29244817].
PECAM1 is in a complex with G3BP1; RORA.